MNXR119994: dapdiamide synthase

Reaction: 3-({[(2R,3R)-3-carbamoyloxiran-2-yl]carbonyl}amino)-L-alanine (MNXM166115) + L-valine (MNXM199) + ATP (MNXM3) = H(+) (MNXM1) + ADP (MNXM40333) + dapdiamide E (MNXM728867) + phosphate (MNXM9)
Mass and charge balanced.
EC numbers: 6.3.2.47 (dapdiamide synthase)

The same reaction in each source database:
- MetaCyc RXN-16294: 3-({[(2R,3R)-3-carbamoyloxiran-2-yl]carbonyl}amino)-L-alanine + L-valine + ATP = dapdiamide E + ADP + phosphate + H+
- ModelSEED rxn43055: ATP + L-Valine + 3-({[(2R,3R)-3-carbamoyloxiran-2-yl]carbonyl}amino)-L-alanine = ADP + Phosphate + H+ + 3-({[(2R,3R)-3-carbamoyloxiran-2-yl]carbonyl}amino)-L-alanyl-L-valine
